Organism: Homo sapiens
Source: UniProt keyword, keyword

Members (19):
- AVIL, CAPG, CAPZA1, CAPZA2, CAPZA3, CAPZB, DMTN, GSN, RDX, SCIN, SPTA1, SPTAN1, SPTB, SPTBN1, SPTBN2, SPTBN4, SPTBN5, VIL1, VILL

Category: Actin capping